High-affinity hexose transporter HXT7 (HXT7, YDR342C, UniProt P39004)

Organism: Saccharomyces cerevisiae S288C
Location: Membrane; Multi-pass membrane protein
General function: Involved in transmembrane transporter activity
Specific function: High-affinity glucose transporter